Baiap2 (MGI:MGI:2137336)
GO-CAM causal activity model. Organism: Mus musculus.

Annotated activities:
- Baiap2 acts causally upstream of or within actin filament bundle assembly [genetic interaction: PMID 19208628]
- Baiap2 acts causally upstream of or within regulation of synaptic plasticity [mutant phenotype: PMID 19208628]
- Baiap2 acts in filopodium assembly [physical interaction: PMID 24076653]
- Baiap2 acts causally upstream of or within wound healing [mutant phenotype: PMID 24076653]
- Baiap2 acts causally upstream of or within Rho protein signal transduction [author statement supported by traceable reference: PMID 10814512]
- Baiap2 acts causally upstream of or within dendrite development [mutant phenotype: PMID 19208628]
- Baiap2 has protein binding; input Eps8 [physical interaction: PMID 19208628]
- Baiap2 has protein binding [physical interaction: PMID 24076653]
- Baiap2 has protein binding; input Abi1 [physical interaction: PMID 19208628]
- Baiap2 has protein homodimerization activity [direct assay: PMID 24076653]
- Baiap2 has protein-macromolecule adaptor activity [direct assay: PMID 24076653]
Other statements:
- Baiap2 (active in plasma membrane) [direct assay: PMID 24076653]